# AKT2
Type: protein
Organism: Homo sapiens
Identifier: P31751
Protein name: RAC-beta serine/threonine-protein kinase

Curated causal relations that act on it:
17beta-estradiol (small molecule) up-regulates AKT2 (indirect).
  Evidence (PMID 12554767; Homo sapiens, breast cancer cell): Treatment of cells with estradiol resulted in phosphorylation of akt and a 9-fold increase in akt activity in 10 min.

GFs (stimulus) up-regulates the activity of AKT2 (indirect).
  Evidence (PMID 23300340; Homo sapiens): Akt normally resides in the cytosol under serum-starved conditions, but translocates to the plasma membrane where it is subsequently phosphorylated and activated in response to growth factor treatment. Phosphorylation of Akt at Thr308 by phosphoinositide-dependent kinase-1 (PDK1) and at Ser473 by mammalian target of rapamycin (mTOR) complex 2 (mTORC2) is required for full Akt activation

PI3K (complex: PIK3R1, PIK3CA) up-regulates AKT2 (indirect).
  Evidence (PMID 16293724; Homo sapiens, colonic cancer cell): We show that pge2 stimulates colon cancer cell growth through its heterotrimeric guanine nucleotide-binding protein (g protein)coupled receptor, ep2, by a signaling route that involves the activation of phosphoinositide 3-kinase and the protein kinase akt by free g protein bg subunits and the direct association of the g protein as subunit with the regulator of g protein signaling (rgs) domain of axin.

PIK3CA (Phosphatidylinositol 4,5-bisphosphate 3-kinase catalytic subunit alpha isoform) up-regulates AKT2 (indirect).
  Evidence (PMID 16293724; Homo sapiens, colonic cancer cell): We show that pge2 stimulates colon cancer cell growth through its heterotrimeric guanine nucleotide-binding protein (g protein)coupled receptor, ep2, by a signaling route that involves the activation of phosphoinositide 3-kinase and the protein kinase akt by free g protein bg subunits and the direct association of the g protein as subunit with the regulator of g protein signaling (rgs) domain of axin.

TNF (Tumor necrosis factor) up-regulates AKT2 (indirect).
  Evidence (PMID 11287630; Homo sapiens): Tumor necrosis factor (tnf) inhibited insulin-promoted tyrosine phosphorylation of irs-1 and activated the akt/protein kinase b serine-threonine kinase, a downstream target for phosphatidylinositol 3-kinase

GNG12 (Guanine nucleotide-binding protein G(I)/G(S)/G(O) subunit gamma-12) up-regulates AKT2 by binding.
  Evidence (PMID 16293724; Homo sapiens, colonic cancer cell): We show that pge2 stimulates colon cancer cell growth through its heterotrimeric guanine nucleotide-binding protein (g protein) coupled receptor, ep2, by a signaling route that involves the activation of phosphoinositide 3-kinase and the protein kinase akt by free g protein bg subunits and the direct association of the g protein as subunit with the regulator of g protein signaling (rgs) domain of axin. This leads to the inactivation and release of glycogen synthase kinase 3b from its complex with axin, thereby relieving the inhibitory phosphorylation of b-catenin and activating its signaling pathway.

MTCP1 (Protein p13 MTCP-1) up-regulates AKT2 by binding.
  Evidence (PMID 10983986; Homo sapiens, T-lymphocyte, leukemia cell): Full-length tcl1 and its isoforms bind to akt / in in vitro kinase assays using gsk-3_ as a substrate, we found that the presence of any of the tcl1 family proteins (tcl1, mtcp1, or tcl1b) as gst fusion proteins significantly enhanced akt-induced gsk-3_ phosphorylation

NUDT3 (Diphosphoinositol polyphosphate phosphohydrolase 1) up-regulates AKT2 by binding.
  Evidence (PMID 10983986; Homo sapiens, T-lymphocyte, leukemia cell): Full-length tcl1 and its isoforms bind to akt / in in vitro kinase assays using gsk-3_ as a substrate, we found that the presence of any of the tcl1 family proteins (tcl1, mtcp1, or tcl1b) as gst fusion proteins significantly enhanced akt-induced gsk-3_ phosphorylation

TCL1A (T-cell leukemia/lymphoma protein 1A) up-regulates AKT2 by binding.
  Evidence (PMID 10983986; Homo sapiens): Full-length tcl1 and its isoforms bind to akt / in in vitro kinase assays using gsk-3_ as a substrate, we found that the presence of any of the tcl1 family proteins (tcl1, mtcp1, or tcl1b) as gst fusion proteins significantly enhanced akt-induced gsk-3_ phosphorylation

TCL1B (T-cell leukemia/lymphoma protein 1B) up-regulates AKT2 by binding.
  Evidence (PMID 10983986; Homo sapiens, T-lymphocyte, leukemia cell): In vivo, tcl1 forms trimers, which associate with akt. Tcl1 facilitates the oligomerization and activation of akt. Our data show that tcl1 is a novel akt kinase coactivator, which promotes akt-induced cell survival and proliferation.

PIP3 (small molecule) up-regulates the activity of AKT2 by chemical activation.
  Evidence (PMID 21779497; Homo sapiens): When active, pi3k converts phosphatidylinositol (4,5)-bisphosphate (pip2) into phosphatidylinositol (3,4,5)-trisphosphate (pip3). Pip3, in turn, binds the pleckstrin homology (ph) domain of akt/pkb, stimulating its kinase activity, resulting in the phosphorylation of a host of other proteins that affect cell growth, cell cycle entry, and cell survival.

ILK (Scaffold protein ILK) up-regulates the activity of AKT2 by phosphorylation at Ser474 (RTHFPQFsYSASIRE).
  Evidence (PMID 19460343; Homo sapiens): ILK mediated activation of Akt2 is required for Tbeta4 inducible expression of MMP-2 and EC motility. Our experiments suggest that ILK phosphorylates Akt2 at Ser474, that Akt2 is a better substrate than Akt1, and that a post-translational modification to ILK is required for its activity.

MAPK14 (Mitogen-activated protein kinase 14) up-regulates the activity of AKT2 by phosphorylation at Ser474 (RTHFPQFsYSASIRE) (indirect).
  Evidence (PMID 12181443; Homo sapiens): We show [] that the kinase activity and s473 phosphorylation of akt induced by lpa and s1p requires both mitogen-activated protein (map) kinase kinase (mek) and p38 map kinase. [] among different stimuli tested, platelet-derived growth factor stimulates s473 phosphorylation of akt in a mek- and p38-dependent manner. However, epidermal growth factor, thrombin, and endothelin-1?stimulated Akt s473 phosphorylation require p38 but not mek.

PDK1 ([Pyruvate dehydrogenase (acetyl-transferring)] kinase isozyme 1, mitochondrial) up-regulates the activity of AKT2 by phosphorylation.
  Evidence (PMID 15068796; Homo sapiens): Since both AKT-1, AKT-2, and SGK-1 are phosphorylated by PDK-1 and are themselves capable of phosphorylating DAF-16, their direct contact may reflect a temporary, regulatory interaction. This demonstrates that functional PDK-1 is required to activate AKT-1, AKT-2, and SGK-1 in vivo.

PDPK1 (3-phosphoinositide-dependent protein kinase 1) up-regulates the activity of AKT2 by phosphorylation at Thr309 (SDGATMKtFCGTPEY), Ser474 (RTHFPQFsYSASIRE).
  Evidence (PMID 9512493; Homo sapiens, muscle, skeletal muscle, myotube): The activation of pkbbeta and pkbgamma by pdk1 was accompanied by the phosphorylation of the residues equivalent to thr308 in pkbalpha, namely thr309 (pkbbeta) and thr305 (pkbgamma)
  Evidence (PMID 15743829; Homo sapiens): Akt1 and akt2 are phosphorylated and activated by the protein kinase pdk1 at thr-308 or thr-309, respectively, in the activation t-loop, and further activation occurs through phosphorylation at ser-473 or ser-474, respectively. Pdk1 phosphorylates akt-2 at thr 309 in the catalytic domain, leading to enzymatic activation.

PRKCZ (Protein kinase C zeta type) up-regulates the activity of AKT2 by phosphorylation at Thr309 (SDGATMKtFCGTPEY).
  Evidence (PMID 9512493; in vitro): The activation of PKBbeta and PKBgamma by PDK1 was accompanied by the phosphorylation of the residues equivalent to Thr308 in PKBalpha, namely Thr309 (PKBbeta) and Thr305 (PKBgamma). PKBgamma which had been activated by PDK1 possessed a substrate specificity identical with that of PKBalpha and PKBbeta towards a range of peptides. The activation of PKBgamma and its phosphorylation at Thr305 was triggered by insulin-like growth factor-1 in 293 cells.

FHIT (Bis(5'-adenosyl)-triphosphatase) down-regulates AKT2 (indirect).
  Evidence (PMID 16407838; Homo sapiens, lung cancer cell): Fhit inhibited activity of akt, a key effector in the phosphatidylinositol 3-oh kinase (pi3k) pathway;loss of endogenous fhit expression caused increased akt activity in vitro and in vivo, and overexpression of constitutively active akt inhibited fhit-induced apoptosis

MAPK14 (Mitogen-activated protein kinase 14) down-regulates the activity of AKT2 (indirect).
  Evidence (PMID 20626350; Homo sapiens): On the other hand, p38 alfa may negatively modulate akt activity, indipendently of pi3k by regulating the interaction between caveolin 1 and pp2a through a mechanism dependent on cell attachment.

3-[1-[[4-(7-phenyl-3H-imidazo[4,5-g]quinoxalin-6-yl)phenyl]methyl]-4-piperidinyl]-1H-benzimidazol-2-one (chemical) down-regulates the activity of AKT2 by chemical inhibition.
  Evidence (PMID 25309440): Different agents were used to inhibit either the PI3K/Akt or MEK/ERK pathways. The PI3K inhibitor, LY294002, and the Akt inhibitor, Akt inhibitor VIII, were used to inhibit the PI3K/Akt pathway.
  Evidence (PMID 25336630; Homo sapiens, T-lymphocyte): stimulations were performed in the presence or absence of Akt inhibitor VIII, which selectively inhibits Akt1/Akt2 activity.

CCT128930 (chemical) down-regulates AKT2 by chemical inhibition.
  Evidence (Other; Homo sapiens; Selleck;ATP-competitive inhibitor of Akt2)

GSK690693 (chemical) down-regulates AKT2 by chemical inhibition.
  Evidence (Other; Homo sapiens; Selleck)

MK-2206 (chemical) down-regulates AKT2 by chemical inhibition.
  Evidence (PMID 21841310; Homo sapiens, skin cancer cell): Treatment with the pi3k inhibitor ly294002 or the akt inhibitor mk2206 diminished s473 phosphorylation.

ACP1 (Low molecular weight phosphotyrosine protein phosphatase) down-regulates the activity of AKT2 by dephosphorylation at Ser474 (RTHFPQFsYSASIRE).
  Evidence (PMID 17353188; Mus musculus): Reduction in the levels of both LMW-PTP isoforms in vitro and in vivo increased tyrosine phosphorylation of IR and AktSer473 and increased IRS-1- and IRS-2-associated PI3-K activities in both liver and fat. Activated PI3-K stimulates Akt (or protein kinase B) that in turn phosphorylates and inactivates glycogen synthase kinase-3

PHLPP1 (PH domain leucine-rich repeat-containing protein phosphatase 1) down-regulates the activity of AKT2 by dephosphorylation at Ser474 (RTHFPQFsYSASIRE).
  Evidence (PMID 19261608; Homo sapiens, chronic myeloid leukemia cell): The Abl kinase inhibitors and depletion of Bcr-Abl induced the expression of PHLPP1 and PHLPP2, which dephosphorylated Ser-473 on Akt1, -2, and -3, resulting in inhibited proliferation of CML cells. Thus, Bcr-Abl represses the expression of PHLPP1 and PHLPP2 and continuously activates Akt1, -2, and -3 via phosphorylation on Ser-473, resulting in the proliferation of CML cells.

PHLPP1 (PH domain leucine-rich repeat-containing protein phosphatase 1) down-regulates AKT2 by dephosphorylation.
  Evidence (PMID 17386267; Homo sapiens): These data are consistent with phlpp terminating akt signaling by directly dephosphorylating and inactivating akt / phlpp1 specifically modulates the phosphorylation of hdm2 and gsk-3alpha through akt2, whereas phlpp2 specifically modulates the phosphorylation of p27 through akt3

PHLPP2 (PH domain leucine-rich repeat-containing protein phosphatase 2) down-regulates the activity of AKT2 by dephosphorylation at Ser474 (RTHFPQFsYSASIRE).
  Evidence (PMID 19261608; Homo sapiens, chronic myeloid leukemia cell): The Abl kinase inhibitors and depletion of Bcr-Abl induced the expression of PHLPP1 and PHLPP2, which dephosphorylated Ser-473 on Akt1, -2, and -3, resulting in inhibited proliferation of CML cells. Thus, Bcr-Abl represses the expression of PHLPP1 and PHLPP2 and continuously activates Akt1, -2, and -3 via phosphorylation on Ser-473, resulting in the proliferation of CML cells.

PPP2CA (Serine/threonine-protein phosphatase 2A catalytic subunit alpha isoform) down-regulates the activity of AKT2 by dephosphorylation at Thr309 (SDGATMKtFCGTPEY), Ser474 (RTHFPQFsYSASIRE).
  Evidence (PMID 18160256; Homo sapiens): Overexpression of BTBD10 increased phosphorylation levels of Akts at both Thr(308) and Ser(473) while the reduction of the endogenous BTBD10 level resulted in a decrease in the phosphorylation levels of Akts. In vitro analysis indicated that BTBD10 bound to protein phosphatase 2A (PP2A) and inhibited dephosphorylation of Akts by PP2A.
  Evidence (PMID 15367694; Mus musculus, NIH-3T3 cell): Protein phosphatase 2A negatively regulates insulin's metabolic signaling pathway by inhibiting Akt (protein kinase B) activity in 3T3-L1 adipocytes

PPP2CB (Serine/threonine-protein phosphatase 2A catalytic subunit beta isoform) down-regulates AKT2 by dephosphorylation.
  Evidence (PMID 8650155; Homo sapiens): These results confirm that the activity changes observed are achieved by a reversible phosphorylation mechanism, and also argue that pp2a may negatively regulate rac-pk activity in vivo. Dephosphorylation of the activated rac-pk in itro by pp2ac resulted in an 87% reduction of kinase activity

TRIM13 (E3 ubiquitin-protein ligase TRIM13) destabilizes AKT2 by polyubiquitination.
  Evidence (PMID 21333377; Homo sapiens, HEK-293 cell): Here, we demonstrate that overexpression of RFP2 in cells induced apoptosis through proteasomal degradation of MDM2 and AKT. We observed that RFP2 formed a complex with MDM2, a negative regulator of the p53 tumor suppressor, and AKT, a regulator of apoptosis inhibition at the cellular level. Additionally, we found that the interaction of RFP2 with MDM2 and AKT resulted in ubiquitination and proteasomal degradation of MDM2 and AKT in vivo and in vitro.

PHLPP1 (PH domain leucine-rich repeat-containing protein phosphatase 1) acts, with unknown effect, on AKT2 by dephosphorylation.
  Evidence (PMID 15808505; Homo sapiens, glioblastoma cell): These data are consistent with phlpp terminating akt signaling by directly dephosphorylating and inactivating akt / phlpp1 specifically modulates the phosphorylation of hdm2 and gsk-3alpha through akt2, whereas phlpp2 specifically modulates the phosphorylation of p27 through akt3